N-Amidino-scyllo-inosamine 4-phosphate (cpd00950) in ModelSEED biochemistry

formula C7H15N3O8P, charge -1, mass 301.0; SMILES NC(=[NH2+])N[C@H]1[C@H](O)[C@@H](O)[C@H](OP(=O)([O-])[O-])[C@@H](O)[C@@H]1O; InChIKey LQSANMIGNWXLNF-CDRYSYESSA-M

Synonyms: (2R,3S,5R,6S)-4-{[amino(iminio)methyl]amino}-2,3,5,6-tetrahydroxycyclohexyl phosphate; 1-Guanidino-1-deoxy-scyllo-inositol 4-phosphate; 1-guanidino-1-deoxy-scyllo-inositol 4-phosphate; 1-guanidino-1-deoxy-scyllo-inositol 4-phosphate anion

KEGG C01294; MetaCyc CPD-7167; ChEBI 57656

Formed in:
- L-Arginine + 1-Amino-1-deoxy-scyllo-inositol 4-phosphate <=> Ornithine + N-Amidino-scyllo-inosamine 4-phosphate (rxn02488, EC 2.1.4.2)
- Ornithine + Streptidine 6-phosphate => L-Arginine + N-Amidino-scyllo-inosamine 4-phosphate (rxn03803)
Consumed in:
- H2O + N-Amidino-scyllo-inosamine 4-phosphate => Phosphate + 1-Guanidino-1-deoxy-scyllo-inositol (rxn02499, EC 3.1.3.40)